xre
Bacillus subtilis 168, DBTBS 4.1

Genes
Genes Synonyms Direction Genome position Function COG ID
xre
- 1321329..1321670 COG1396K

Operon evidence: Genome analysis
Reference: McDonnell GE, et al. (1994)

Promoters

Binding factor Regulation Location Absolute position Binding seq.(cis-element) Experimental evidence
Xre Negative ND 1321712..1321736 ATTTTGATACATTTTGTATCTATAA McDonnell GE, et al. (1994): GS FT
Xre Negative ND 1321738..1321765 ATTTTTGATACTTTTTTTATCATAACTT McDonnell GE, et al. (1994): GS FT

Terminator

No Data
